Type: synthetic organic

Targets:
- OX1 receptor [HCRTR1] (antagonist; pKd 8.2; human; PMID 24376396)
- OX2 receptor [HCRTR2] (antagonist; pKd 9.0; human; PMID 24376396)

Ligand: [3H]-TCS 1102